Complex: SWI/SNF ATP-dependent chromatin remodeling complex, ACTL6A-ARID1A-SMARCA4 variant
Organism: Homo sapiens
Complex Portal accession: CPX-1204
Also called: mammalian SWI/SNF complex; BAF ATP-dependent chromatin remodeling complex; SWI/SNF ATP-dependent chromatin remodelling complex; SWI/SNF complex; SWItch/Sucrose Non-Fermentable complex; BAF complex; BRG1-associated factors complex; BRM-associated factors complex; mSWI/SNF complex; SWI/SNF-A complex

An ATP-dependent chromatin remodeling complex which is recruited to tissue- and lineage-specific promoters and enhancers of target genes and then alters chromatin structure. The precise process is undefined but the complex appears to reduce the superhelicity of the promoter region DNA around nucleosomes and may produce short DNA loops that are detached from the the nucleosomes, enabling access to the promoter region for a range of transcription factors and the pre-initiation complex (PIC). The complex also plays a role in double-strand break and nucleotide excision repair mechanisms and in the decatenation of newly replicated sister chromatids, a requirement for proper chromosome segregation during mitosis. Also targeted to chromatin by phosphatidylinositol-4,5-bisphosphate which promotes the complex binding to actin filaments. The complex additionally interacts with a range of nuclear receptors and the vitamin D receptor (VDR, P11473) via SMARCD subunits. Regulates cell differentiation in several lineages, such as T cells and myocytes, and specific variants exist in embryonic stem cells (esBAF) and neuronal progenitor cells (npBAF). Acts as transcriptional repressor of neuronal genes in non-neuronal cells by interacting with the REST repressor complex and histone deacetylases (HDACs). In this variant of the complex transcriptional repression is probably driven by the presence of the ARID1A subunit. The SWI/SNF complexes have been reported as consisting of 8 to 14 subunits. It is likely that the two ATPases, SMARCA2/BRM (CPX-1164) and SMARCA4/BRG1 (this complex) do not co-occur in the same complex. SMARCD1 (BAF60A) and SMARCD2 (BAF60B) also may not co-occur. The following proteins may be associated with SWI/SNF (BAF) complex variants, with one or more from each family present in any given complex: DPF2/BAF45D (Q92785), BRD9 (Q9H8M2), SS18 (Q15532), BCL11A (Q9H165), BCL11B (Q9C0K0), BCL7A (Q4VC05), BCL7B (Q9BQE9), BCL7C (Q8WUZ0). Mutations in several subunits affect tissue and developmental processes such as nervous system and cardiac development and maintenance of pluripotency resulting in tumorigenesis or the development of intellectual disorders.

Properties: MW approximately 2 MDa. May contain 2 instances of each subunit as calculated total MW for all subunits is approximately 1 MDa. While the complex is recruited to chromatin by lineage-specific transcription factors it also binds directly to the DNA via several of its subunits, such as ARID1A, SMARCB1 and SMARCE1. SMARCE1 also has DNA binding-bending activity.

Gene Ontology: regulation of G1/S transition of mitotic cell cycle (GO:2000045); positive regulation of double-strand break repair (GO:2000781); regulation of nucleotide-excision repair (GO:2000819); ATPase activity (GO:0016887); regulation of transcription from RNA polymerase II promoter (GO:0006357); double-stranded DNA binding (GO:0003690); regulation of mitotic metaphase/anaphase transition (GO:0030071); chromatin (GO:0000785); chromatin remodeling (GO:0006338); ATP binding (GO:0005524); SWI/SNF complex (GO:0016514); phosphatidylinositol-4,5-bisphosphate binding (GO:0005546); positive regulation of cell differentiation (GO:0045597); positive regulation of T cell differentiation (GO:0045582); DNA binding, bending (GO:0008301); regulation of G0 to G1 transition (GO:0070316); positive regulation of myoblast differentiation (GO:0045663); ATPase-dependent chromatin remodeler activity (GO:0140658)

Components:
ARID1A (AT-rich interactive domain-containing protein 1A, UniProt O14497)
ACTL6A (Actin-like protein 6A, UniProt O96019)
SMARCA4 (SWI/SNF-related matrix-associated actin-dependent regulator of chromatin subfamily A member 4, UniProt P51532)
ACTB (Actin, cytoplasmic 1, UniProt P60709)
SMARCB1 (SWI/SNF-related matrix-associated actin-dependent regulator of chromatin subfamily B member 1, UniProt Q12824)
SMARCD3 (SWI/SNF-related matrix-associated actin-dependent regulator of chromatin subfamily D member 3, UniProt Q6STE5)
SMARCC2 (SWI/SNF complex subunit SMARCC2, UniProt Q8TAQ2)
SMARCC1 (SWI/SNF complex subunit SMARCC1, UniProt Q92922)
SMARCD2 (SWI/SNF-related matrix-associated actin-dependent regulator of chromatin subfamily D member 2, UniProt Q92925)
SMARCE1 (SWI/SNF-related matrix-associated actin-dependent regulator of chromatin subfamily E member 1, UniProt Q969G3)
SMARCD1 (SWI/SNF-related matrix-associated actin-dependent regulator of chromatin subfamily D member 1, UniProt Q96GM5)

Disease: Coffin-Siris syndrome (CSS) [MONDO:0015452]: a rare congenital multi-systemic genetic disorder characterized by aplasia or hypoplasia of the distal phalanx or nail of the fifth digit, developmental delay, intellectual disability, coarse facial features, and other variable clinical manifestations.; Intellectual disability-sparse hair-brachydactyly syndrome [MONDO:0011053]: a very rare condition of unknown etiology consisting of short stature, hypotrichosis, brachydactyly with cone-shaped epiphyses, epilepsy and severe mental delay. After the initial delineation of this syndrome by Nicolaides and Baraitser in 1993, only five more patients were published in the literature up to now.; Cancer [MONDO:0004992]: a variety of mutations in several subunits can cause a wide range of cancers. Mutations in the BGM homologue BRG1 (P51532) are particularly linked to tumorigenesis.
EC: 3.6.4
PDB structures: 5gjk
Evidence: biological system reconstruction evidence based on inference from background scientific knowledge used in manual assertion (ECO:0005547)
References: PMID 11790558, PMID 18809673, PMID 23644491, PMID 11073988, PMID 9843504, PMID 28408647, PMID 10884406, PMID 9845365, PMID 12620226